Pathway figure: On-Target Side Effects of Targeted Therapeutics of Cancer
Paper: On-Target Side Effects of Targeted Therapeutics of Cancer. József Tímár, et al. Pathol Oncol Res. 2022;28:1610694. PMC9537356, F9
Candidate Homo sapiens genes, from OCR of the figure and alias matching: RAPGEF5, BRAF, RAF1, MAP2K7, MAP2K1, MAP2K2, EPHB2, MAPK1, MAPK3

Caption: Schematic presentation of BRAF inhibitor effect on the growth factor receptor (GFR) signaling pathways of precursor cancer cells where carcinogenesis iniciated by RAS mutation (KRAS/NRAS/HRAS). BRAF inhibitor induces CRAF/BRAF homo- and heterodimerisation and activates the RAF-MEK ERK mitogenic signaling pathway. Arrow thickness represents signal intensities.
